MNXR199032: reaction in the MetaNetX namespace

Reaction: 22-Hydroxycholesterol + [Oxidized NADPH---hemoprotein reductase] + H2O = cholesterol + [Reduced NADPH---hemoprotein reductase] + O2
Not balanced or not checked.
Compounds:
- 22-Hydroxycholesterol (MNXM1366470; chebi:166802), C27H46O2, charge 0, SMILES CC(C)CCC(O)[C@@H](C)[C@H]1CC[C@H]2[C@@H]3CC=C4C[C@@H](O)CC[C@]4(C)[C@H]3CC[C@]12C
- [Oxidized NADPH---hemoprotein reductase] (MNXM729103; keggC:C03161)
- H2O (WATER; mnx:WATER), H2O, charge 0, SMILES [H]O[H]
- cholesterol (MNXM726122; chebi:16113), C27H46O, charge 0, SMILES CC(C)CCC[C@@H](C)[C@H]1CC[C@H]2[C@@H]3CC=C4C[C@@H](O)CC[C@]4(C)[C@H]3CC[C@]12C
- [Reduced NADPH---hemoprotein reductase] (MNXM728239; keggC:C03024)
- O2 (MNXM735438; chebi:15379), O2, charge 0, SMILES O=O
EC numbers: 1.14.14.-

The same reaction in each source database:
- KEGG R12846: Cholesterol + [Reduced NADPH---hemoprotein reductase] + Oxygen <=> 22-Hydroxycholesterol + [Oxidized NADPH---hemoprotein reductase] + H2O
